ADH4, alcohol dehydrogenase 4 (class II), pi polypeptide (Homo sapiens)

Lipid-related gene in the LIPID MAPS Proteome Database (LMP002791). Gene ID 127. UniProt P08319.

Synonyms: ADH-2; HEL-S-4
Map Location: 4q22
EC Number: 1.1.1.1
Summary: This gene encodes class II alcohol dehydrogenase 4 pi subunit, which is a member of the alcohol dehydrogenase family. Members of this enzyme family metabolize a wide variety of substrates, including ethanol, retinol, other aliphatic alcohols, hydroxysteroids, and lipid peroxidation products. Class II alcohol dehydrogenase is a homodimer composed of 2 pi subunits. It exhibits a high activity for oxidation of long-chain aliphatic alcohols and aromatic alcohols and is less sensitive to pyrazole. This gene is localized to chromosome 4 in the cluster of alcohol dehydrogenase genes. [provided by RefSeq, Jul 2008]
Catalytic Activity: An alcohol + NAD(+) = an aldehyde or ketone + NADH.
Cofactor: Name=Zn(2+); Xref=ChEBI
Similarity: Belongs to the zinc-containing alcohol dehydrogenase family. Class-II subfamily.
Subcellular Location: Cytoplasm.
Subunit: Homodimer.
KEGG pathways: Chemical carcinogenesis; Glycolysis / Gluconeogenesis
BioCyc pathways: noradrenaline and adrenaline degradation
GO function: NAD binding (IDA); NADPH:quinone reductase activity (ISS); alcohol dehydrogenase (NAD) activity (IDA); alcohol dehydrogenase activity, zinc-dependent (IDA); alditol:NADP+ 1-oxidoreductase activity (IEA); all-trans retinal binding (IDA); benzaldehyde dehydrogenase activity (IDA); ethanol binding (IEA); oxidoreductase activity, acting on the aldehyde or oxo group of donors, NAD or NADP as acceptor (IDA); retinol binding (IDA); retinol dehydrogenase activity (IDA); zinc ion binding (IDA)
GO process: alcohol catabolic process (ISS); alcohol metabolic process (IDA); cellular aldehyde metabolic process (IDA); ethanol oxidation (IDA); quinone metabolic process (ISS); retinoid metabolic process (IDA); retinol metabolic process (IDA); small molecule metabolic process (TAS); xenobiotic metabolic process (TAS)
GO component: cytosol (TAS)
Domains: Alcohol dehydrogenase GroES-like; Alcohol dehydrogenase family, zinc-type, class-II subfamily; Alcohol dehydrogenase superfamily, zinc-type; Alcohol dehydrogenase, C-terminal; Alcohol dehydrogenase, zinc-type, conserved site; GroES (chaperonin 10)-like; NAD(P)-binding domain